Reaction: H2O + NADP+ + Betaine aldehyde <-> H+ + NADPH + Betaine (SABIO-RK)

Escherichia coli: aminobutyraldehyde dehydrogenase (EC 1.2.1.19), patD (P77674). Source: Crystal structure and kinetics identify Escherichia coli YdcW gene product as a medium-chain aldehyde dehydrogenase (PMID 15381418).
  H2O + Betaine aldehyde + NADP+ => NADPH + Betaine + H+; recombinant; pH 7.7, 22 °C; concentration(NADP+) 0.0005 M, concentration(unknown compound) 5e-07 to 1e-06 M, Km(Betaine aldehyde) 0.0018 ± 0.0006 M, concentration(Betaine aldehyde) 0 to 0.1 M, Vmax/Km(Betaine aldehyde) 9.167 M^-1 s^-1, Vmax 0.01667 ± 0.003333 s^-1
  Betaine aldehyde + H2O + NADP+ => NADPH + H+ + Betaine; recombinant; pH 7.7, 22 °C; concentration(unknown compound) 5e-07 to 1e-06 M, concentration(NADP+) 0.0005 M, Vmax 0.006667 ± 0.001667 s^-1, Km(Betaine aldehyde) 0.0025 ± 0.0015 M, concentration(Betaine aldehyde) 0 to 0.1 M
Escherichia coli: betaine-aldehyde dehydrogenase (EC 1.2.1.8).
  H2O + NADP+ + Betaine aldehyde => NADPH + Betaine + H+; rate law Michaelis-Menten; pH 7.5, 37 °C; Km(NADP+) 0.0005 M, concentration(NADP+) 0 to 0.005 M, concentration(Betaine aldehyde) 0.005 M